Ortholog: activating signal cointegrator complex subunit 3
KEGG ortholog K18663
Symbol: ASCC3
EC: 5.6.2.4

## Diseases
- Autosomal recessive intellectual developmental disorder (H00768)

## Functional classification
- KEGG Orthology (KO) > Brite Hierarchies > Protein families: genetic information processing > DNA repair and recombination proteins
- Enzymes > 5. Isomerases > 5.6  Isomerases altering macromolecular conformation > 5.6.2  Enzymes altering nucleic acid conformation > 5.6.2.4  DNA 3'-5' helicase
- DNA repair and recombination proteins > Eukaryotic type > SSBR (single strand breaks repair) > Direct repair

## Genes in model organisms
- Homo sapiens (human): ASCC3
- Mus musculus (house mouse): Ascc3
- Drosophila melanogaster (fruit fly): obe
- Caenorhabditis elegans (nematode): Y54E2A.4
- Arabidopsis thaliana (thale cress): AT5G61140
- Rattus norvegicus (rat): Ascc3
- Danio rerio (zebrafish): ascc3
- Oryza sativa japonica (Japanese rice): 4332045

## Cross-references
- GO: 0043140

## References
- Dango S et al. DNA unwinding by ASCC3 helicase is coupled to ALKBH3-dependent DNA alkylation repair and cancer cell proliferation. Mol Cell 44:373-84 (2011) doi:10.1016/j.molcel.2011.08.039
